Fuentealb2016 - Genome-scale metabolic reconstruction (iPF215) of Piscirickettsia salmonis LF-89 (BioModels MODEL1610250000): 0-importe aa val
Organism: Piscirickettsia salmonis
1 reaction.

1. L-Valine-ABC transport (rxn05168_c0), EC 3.6.3.22
   L-Valine + H2O (cpd00001_c0_c) + ATP -> H+ (cpd00067_c0_c) + ADP (cpd00008_c0_c) + L-Valine (cpd00156_c0_c) + Phosphate (cpd00009_c0_c)  (cytoplasm)